Pathway: glycolysis
Organism: Trichoderma atroviride (Hypocrea atroviridis)

Class: Carbohydrate degradation

Sub-pathway: pyruvate from D-glyceraldehyde 3-phosphate
Step 1 of 5: Glyceraldehyde-3-phosphate dehydrogenase, gene gpd1, UniProt P87197, EC 1.2.1.12
  D-glyceraldehyde 3-phosphate + phosphate + NAD(+) = (2R)-3-phospho-glyceroyl phosphate + NADH + H(+) [RHEA:10300]
  Location: Cytoplasm
